Curated chemical-gene interactions, Comparative Toxicogenomics Database
Organism: organism not stated

The compound results in increased activity of protein:
- TRPA1 (PMID 28919489)

Interactions in context:
- the compound inhibits the reaction [Mercuric Chloride affects the activity of ALAD protein] (PMID 21183220)
- the compound inhibits the reaction [Mercuric Chloride affects the activity of GPT protein] (PMID 21183220)
- the compound inhibits the reaction [HGF protein binds to MET protein] (PMID 15161915)

Compound: zinc chloride (MeSH C016837)
